Data on one enzyme class from the literature (BRENDA) (part 2 of 2)
Reaction: 2 S-adenosyl-L-methionine + [protein]-L-arginine = 2 S-adenosyl-L-homocysteine + [protein]-Nomega,Nomega'-dimethyl-L-arginine
Natural substrates and products in Mus musculus: 2 S-adenosyl-L-methionine + [histone H3R2]-L-arginine -> 2 S-adenosyl-L-homocysteine + [histone H3R2]-Nomega,Nomega'-dimethyl-L-arginine [Fan 2016]
Function in Mus musculus: physiological function (deletion of Prmt5 results in germ cell depletion in adult mice. Germ cell loss is first observed between embryonic days 12.5 and 13.5, and very few of these cells remain at birth. Oct4, Sox2, and Nanog are abundantly expressed in Prmt5-deficient germ cells, whereas their expression is dramatically decreased in control germ cells. The expression of meiosis-associated genes is virtually absent in Prmt5-deficient female germ cells at embryonic day 13.5 , whereas the expression of other germ cell-specific genes is not changed. Methylation of histine H4R3 is completely absent after Prmt5 inactivation, whereas the level of histone H3R2 is not changed) [Wang 2015]; physiological function (siRNA-mediated depletion of PRMT5 primary oligodendrocyte progenitor cells abrogates oligodendrocyte differentiation. PRMT5-depleted oligodendrocyte progenitor and C6 glioma cells express high levels of the inhibitors of differentiation/DNA binding, Id2 and Id4, known repressors of glial cell differentiation. CpG-rich islands within the Id2 and Id4 genes are bound by PRMT5 and are hypomethylated in PRMT5-deficient cells) [Huang 2011]; physiological function (Loss of PRMT5 in conditional KO mice triggers an initial but transient expansion of hematopoietic stem cells. Prmt5 deletion results in a concurrent loss of hematopoietic progenitor cells, leading to fatal bone marrow aplasia. PRMT5-specific effects on hematopoiesis are cell intrinsic and depend on PRMT5 methyltransferase activity. PRMT5-deficient hematopoietic stem and progenitor cells exhibit severely impaired cytokine signaling as well as upregulation of p53 and expression of its downstream targets) [Liu 2015]; physiological function (inactivation of isoform Prmt5 in skeletal muscle stem cells of adult mice prevents expansion of skeletal muscle stem cells, abolishes long-term skeletal muscle stem cells maintenance and abrogates skeletal muscle regeneration. Prmt5 is dispensable for proliferation and differentiation of Pax7+ myogenic progenitor cells during mouse embryonic development. Prmt5 controls proliferation of adult skeletal muscle stem cells by direct epigenetic silencing of the cell cycle inhibitor p21) [Zhang 2015b]; physiological function (PRMT5 expression, localization, and activity are altered following denervation-induced inactivity) [Stouth 2018]; physiological function (the enzyme (PRMT5) is essential for IFN-gamma induced, CIITA-dependent MHC II transactivation by promoting histone H3R2 methylation in macrophages. Over-expression of PRMT5 potentiates IFN-gamma induced activation of MHC II transcription in an enzyme activity-dependent manner. Pathophysiologically relevant role for PRMT5 in MHC II transactivation in macrophages) [Fan 2016]
Expression in Mus musculus: down-regulated (relative to the control muscle PRMT5 mRNA expression levels in the denervated soleus muscle is decreased by 26% after 12 h) [Stouth 2018]; up-regulated (PRMT5 protein expression is elevated by 1.8-2.9fold in the denervated tibialis anterior muscle, as compared with the control tibialis anterior muscle) [Stouth 2018]; down-regulated (PRMT5 expression is down-regulated in senescent and H2O2-treated macrophages rendering ineffectual induction of MHC II transcription by IFN-gamma) [Fan 2016]
Localisation in Mus musculus: cytosol (PRMT5 enzyme localization is concentrated in the cytosolic, membrane, and myonuclear compartments of mature myofibers) [Stouth 2018]; membrane (PRMT5 enzyme localization is concentrated in the cytosolic, membrane, and myonuclear compartments of mature myofibers) [Stouth 2018]
Source tissue in Mus musculus: gonad (isoform PRMT5 is abundantly expressed in the germ cells of both male and female gonads) [Wang 2015]; C6 glioma cell [Huang 2011]; oligodendrocyte (primary oligodendrocyte progenitor cell) [Huang 2011]; muscle stem cell (skeletal muscle stem cell) [Zhang 2015b]; skeletal muscle (PRMT5 enzyme localization is concentrated in the cytosolic, membrane, and myonuclear compartments of mature myofibers) [Stouth 2018]; soleus [Stouth 2018]; tibialis anterior [Stouth 2018]; RAW-264.7 cell [Fan 2016]
Natural substrates and products in Caenorhabditis elegans: 2 S-adenosyl-L-methionine + [splicing factor SF3B2]-L-arginine -> 2 S-adenosyl-L-homocysteine + [splicing factor SF3B2]-Nomega,Nomega'-dimethyl-L-arginine [Hadjikyriacou 2017]; 2 S-adenosyl-L-methionine + [SER-2 tyramine receptor]-L-arginine -> 2 S-adenosyl-L-homocysteine + [SER-2 tyramine receptor]-Nomega,Nomega'-dimethyl-L-arginine (the enzyme (PRMT-5) regulates SER-2 tyramine receptor-mediated behaviors in Caenorhabditis elegans) [Bowitch 2018]
Substrates and products in Caenorhabditis elegans: 2 S-adenosyl-L-methionine + [splicing factor SF3B2]-L-arginine -> 2 S-adenosyl-L-homocysteine + [splicing factor SF3B2]-Nomega,Nomega'-dimethyl-L-arginine (the enzyme methylates the R508 residue) [Hadjikyriacou 2017]; S-adenosyl-L-methionine + [splicing factor SF3B2]-L-arginine -> S-adenosyl-L-homocysteine + [splicing factor SF3B2]-Nomega-methyl-L-arginine (the enzyme methylates the R508 residue) [Hadjikyriacou 2017]; S-adenosyl-L-methionine + [splicing factor SF3B2]-Nomega-L-arginine -> S-adenosyl-L-homocysteine + [splicing factor SF3B2]-Nomega,Nomega'-dimethyl-L-arginine (the enzyme methylates the R508 residue) [Hadjikyriacou 2017]; 2 S-adenosyl-L-methionine + [protein]-L-arginine -> 2 S-adenosyl-L-homocysteine + [protein]-Nomega,Nomega'-dimethyl-L-arginine [Stopa 2015]; 2 S-adenosyl-L-methionine + [SER-2 tyramine receptor]-L-arginine -> 2 S-adenosyl-L-homocysteine + [SER-2 tyramine receptor]-Nomega,Nomega'-dimethyl-L-arginine [Bowitch 2018]
Function in Caenorhabditis elegans: physiological function (knockdown of isoform PRMT5 results in more paralysis in a Caenorhabditis elegans model of Alzheimer's disease) [Quan 2015]; physiological function (Caenorhabditis elegans lacking PRMT-5 are hypersensitive to dilute octanol. PRMT-5 contributes to the regulation of locomotion by both exogenous and endogenous dopamine) [Likhite 2015]; physiological function (the enzyme (PRMT-9) may play a regulatory role in nematode alternative RNA splicing) [Hadjikyriacou 2017]; physiological function (the enzyme (PRMT-5) regulates SER-2 tyramine receptor-mediated behaviors in Caenorhabditis elegans) [Bowitch 2018]
Cloning in Caenorhabditis elegans: expression in BL21 DE3 cells [Hadjikyriacou 2017]
Application in Caenorhabditis elegans: medicine (knockdown of isoform PRMT5 results in more paralysis in a Caenorhabditis elegans model of Alzheimer's disease) [Quan 2015]
Substrates and products in Xenopus laevis: a complex of the protein arginine methyltransferase Prmt5 and the methylosome protein Mep50 isolated from Xenopus eggs specifically methylates predeposition histones H2A/H2A.X-F and H4 and the histone chaperone nucleoplasmin on a conserved motif GRGXK [Wilczek 2011]; S-adenosyl-L-methionine + [histone H2A]-L-arginine -> S-adenosyl-L-homocysteine + [histone H2A]-Nomega-methyl-L-arginine [Wilczek 2011]; S-adenosyl-L-methionine + [histone H2A]-Nomega-methyl-L-arginine -> S-adenosyl-L-homocysteine + [histone H2A]-Nomega,Nomega'-dimethyl-L-arginine [Wilczek 2011]; S-adenosyl-L-methionine + [histone H4]-L-arginine -> S-adenosyl-L-homocysteine + [histone H4]-Nomega-methyl-L-arginine [Wilczek 2011]; S-adenosyl-L-methionine + [histone H4]-Nomega-methyl-L-arginine -> S-adenosyl-L-homocysteine + [histone H4]-Nomega,Nomega'-dimethyl-L-arginine [Wilczek 2011]; S-adenosyl-L-methionine + [nucleoplasmin]-L-arginine -> S-adenosyl-L-homocysteine + [nucleoplasmin]-Nomega-methyl-L-arginine (product: nucleoplasmin is a potent substrate and is monomethylated and symmetrically dimethylated at Arg187) [Wilczek 2011]; S-adenosyl-L-methionine + [nucleoplasmin]-Nomega-methyl-L-arginine -> S-adenosyl-L-homocysteine + [nucleoplasmin]-Nomega,Nomega'-dimethyl-L-arginine (product: nucleoplasmin is a potent substrate and is monomethylated and symmetrically dimethylated at Arg187) [Wilczek 2011]; PRMT5-MEP50 activity is inhibited by substrate phosphorylation and enhanced by substrate acetylation [Ho 2013]; 2 S-adenosyl-L-methionine + [protein]-L-arginine -> 2 S-adenosyl-L-homocysteine + [protein]-Nomega,Nomega'-dimethyl-L-arginine [Stopa 2015]
Function in Xenopus laevis: physiological function (isoform Prmt5 forms a complex with methylosome protein Mep50 that specifically methylates predeposition histones H2A/H2A.X-F and H4 and the histone chaperone nucleoplasmin on a conserved motif (GRGXK). Nucleoplasmin is a potent substrate for Prmt5-Mep50 and modulates Prmt5-Mep50 activity directed toward histones. Histone H2A and nucleoplasmin methylation appears late in oogenesis and is most abundant in the laid egg) [Wilczek 2011]
Source tissue in Xenopus laevis: egg (histone H2A and nucleoplasmin methylation appears late in oogenesis and is most abundant in the laid egg) [Wilczek 2011]; oocyte [Wilczek 2011]
Crystal structure in Xenopus laevis: complex of isoform PRMT5, methylosome protein MEP50 and S-adenosylhomocysteine. PRMT5-MEP50 forms an unusual tetramer of heterodimers with substantial surface negative charge. MEP50 is required for PRMT5-catalyzed histone H2A and H4 methyltransferase activity and binds substrates independently. MEP50 binds to the substrate distal of the target arginine and orients the unstructured substrate tail towards the catalytic site of the PRMT5 molecule that is not directly coupled to the substrate-bound MEP50 [Ho 2013]
Natural substrates and products in Danio rerio: 2 S-adenosyl-L-methionine + [germ cell-specific protein Vasa]-L-arginine -> 2 S-adenosyl-L-homocysteine + [germ cell-specific protein Vasa]-Nomega,Nomega'-dimethyl-L-arginine (seven arginine residues in Vasa, including R101, R105, R177, R179, R183, R197 and R201, and two arginine residues in Zili, including R68 and R221, are dimethylated in vivo. Vasa mutant with seven arginines to lysines (Vasa-7M: R101K, R105K, R177K, R179K, R183K, R197K and R201K) can not be dimethylated by Prmt5) [Zhu 2019]; 2 S-adenosyl-L-methionine + [germ cell-specific protein Zili]-L-arginine -> 2 S-adenosyl-L-homocysteine + [germ cell-specific protein Zili]-Nomega,Nomega'-dimethyl-L-arginine (two arginine residues in Zili, including R68 and R221, are dimethylated in vivo. Zili mutant with two arginines to lysines [Zili (1-133aa)-R68/221K] can not be dimethylated by Prmt5) [Zhu 2019]; 2 S-adenosyl-L-methionine + [histone H3R8]-L-arginine -> 2 S-adenosyl-L-homocysteine + [histone H3R8]-Nomega,Nomega'-dimethyl-L-arginine [Zhu 2019]; 2 S-adenosyl-L-methionine + [histone H4R3]-L-arginine -> 2 S-adenosyl-L-homocysteine + [histone H4R3]-Nomega,Nomega'-dimethyl-L-arginine [Zhu 2019]
Substrates and products in Danio rerio: 2 S-adenosyl-L-methionine + [histone H4]-L-arginine -> 2 S-adenosyl-L-homocysteine + [histone H4]-Nomega,Nomega'-dimethyl-L-arginine (product: enzyme specifically methylates histone H4 Arg3 to form symmetric dimethylarginines. In addition, it is annotated for formation of omega-N monomethylarginine, reaction of EC 2.1.1.321) [Zhang 2015a]; 2 S-adenosyl-L-methionine + [germ cell-specific protein Vasa]-L-arginine -> 2 S-adenosyl-L-homocysteine + [germ cell-specific protein Vasa]-Nomega,Nomega'-dimethyl-L-arginine [Zhu 2019]; 2 S-adenosyl-L-methionine + [germ cell-specific protein Zili]-L-arginine -> 2 S-adenosyl-L-homocysteine + [germ cell-specific protein Zili]-Nomega,Nomega'-dimethyl-L-arginine [Zhu 2019]
Function in Danio rerio: physiological function (at 10 hours post-fertilization, Prmt7 morphants display an epibolic delay defects phenotype compared with control embryos that have completed epiboly and entirely enclosed the yolk sphere. Both shape and orientation of enveloping layer cells in Prmt7 morphants are altered. In control embryos, enveloping layer cells are elongated and regularly aligned. Enveloping layer cells in Prmt7 morphants are mostly round, small, and irregularly aligned more disorganized and fail to align their cell bodies along the direction of epibolic movement) [Zhang 2015a]; malfunction (prmt5 loss in zebrafish leads to the expression of an infertile male phenotype due to a reduction in germ cell number, an increase in germ cell apoptosis and the failure of gonads to differentiate into normal testes or ovaries. Arginine methylation of the germ cell-specific proteins Zili and Vasa, as well as histones H3 (H3R8me2s) and H4 (H4R3me2s), is reduced in the gonads of prmt5-null zebrafish) [Zhu 2019]; physiological function (protein arginine methyltransferase 5 (Prmt5) symmetrically dimethylates arginine in nuclear and cytoplasmic proteins. Prmt5 is involved in a variety of cellular processes, including ribosome biogenesis, cellular differentiation, germ cell development and tumorigenesis) [Zhu 2019]
Source tissue in Danio rerio: Prmt7 transcripts and protein are maternally deposited and ubiquitously expressed through gastrulation [Zhang 2015a]
Function in Arabidopsis thaliana: physiological function (arginine methyltransferases type II PRMT5 and type I PRMT4 mutants show similar alterations in flowering time, photomorphogenic responses and salt stress tolerance, while only prmt5 mutants exhibited alterations in circadian rhythms. PRMT5 and PRMT4s coregulate the expression and splicing of key regulatory genes associated with transcription, RNA processing, responses to light, flowering, and abiotic stress tolerance) [Hernando 2015]; physiological function (prmt5 mutants are impaired in light inhibition of hypocotyl elongation. Loss of PRMT5 function affects both the period and strength of expression of multiple clock genes) [Hong 2010]
Expression in Arabidopsis thaliana: isoform PRMT5 expression is regulated by the circadian clock and responds to both light and temperature cues [Hong 2010]
Localisation in Arabidopsis thaliana: cytoplasm [Hong 2010]; nucleus [Hong 2010]
Source tissue in Rattus norvegicus: astrocyte [Huang 2011]; brain (PRMT5 expression gradually increases throughout postnatal brain development, coinciding with the period of active myelination) [Huang 2011]; neuron [Huang 2011]; oligodendrocyte [Huang 2011]
Function in Toxoplasma gondii: physiological function (the enzyme (PRMT5) may be involved in tachyzoite-bradyzoite transformation) [Liu 2019]
Localisation in Toxoplasma gondii: cytoplasm [Liu 2019]
Source tissue in Toxoplasma gondii: bradyzoite (the enzyme (PRMT5) is localized in the cytoplasm in the tachyzoite stage. It shifts largely to the nuclear compartment in the bradyzoite stage) [Liu 2019]; tachyzoite (the enzyme (PRMT5) is localized in the cytoplasm in the tachyzoite stage. It shifts largely to the nuclear compartment in the bradyzoite stage) [Liu 2019]
Substrates and products in Saccharomyces cerevisiae: isoform Hsl7 has little or no activity on common substrate GST-GAR, and only minimal activity on myelin basic protein. Enzyme additionally shows type III protein arginine methyltransferase activity, EC 2.1.1.321 [Sayegh 2008]; S-adenosyl-L-methionine + [histone H2A]-L-arginine -> S-adenosyl-L-homocysteine + [histone H2A]-Nomega-methyl-L-arginine (histone H2A from calf thymus) [Sayegh 2008]; S-adenosyl-L-methionine + [histone H2A]-Nomega-methyl-L-arginine -> S-adenosyl-L-homocysteine + [histone H2A]-Nomega,Nomega'-dimethyl-L-arginine (product: symmetric dimethylation is only observed when enzyme and the methyl-accepting substrate are incubated for extended times) [Sayegh 2008]

Enzyme: EC 2.1.1.320: type II protein arginine methyltransferase.
Protein in Mus musculus: studied in [Wang 2015, Huang 2011]; Prmt5 (Q8CIG8) [Liu 2015, Zhang 2015b, Stouth 2018, Fan 2016]
Names used in Mus musculus: PRMT5 [Liu 2015, Zhang 2015b, Stouth 2018, Fan 2016]; protein arginine methyltransferase 5 [Stouth 2018]
Protein in Caenorhabditis elegans: prmt-5 (P46580) (isoform PRMT5) [Quan 2015]; prmt-5 (P46580) [Likhite 2015, Stopa 2015, Bowitch 2018]; prmt-9 (O02325) [Hadjikyriacou 2017]
Names used in Caenorhabditis elegans: PRMT-9 [Hadjikyriacou 2017]; PRMT5 [Stopa 2015]; PRMT-5 [Bowitch 2018]
Protein in Xenopus laevis: prmt5 (Q6NUA1) (isoform PRMT5) [Wilczek 2011]; prmt5 (Q6NUA1) [Ho 2013, Stopa 2015]
Names used in Xenopus laevis: PRMT5 [Stopa 2015]
Protein in Danio rerio: prmt7 (A2AV36) [Zhang 2015a]; B0R026 [Zhu 2019]
Names used in Danio rerio: PRMT7 [Zhang 2015a]; PRMT5 [Zhu 2019]; protein arginine methyltransferase 5 [Zhu 2019]
Protein in Arabidopsis thaliana: PMRT15 (Q8GWT4) (isoform PRMT5) [Hernando 2015, Hong 2010]
Names used in Arabidopsis thaliana: PRMT15 [Hernando 2015, Hong 2010]; PRMT5 [Hernando 2015]; At4g31120 [Hong 2010]
Protein in Rattus norvegicus: Prmt5 (D4A0E8) [Huang 2011]
Names used in Rattus norvegicus: PRMT5 [Huang 2011]
Protein in Toxoplasma gondii: S7UQT1 [Liu 2019]
Names used in Toxoplasma gondii: PRMT5 [Liu 2019]
Protein in Saccharomyces cerevisiae: HSL7 (P38274) [Sayegh 2008]
Names used in Saccharomyces cerevisiae: Hsl7 [Sayegh 2008]
Protein in Toxoplasma gondii ATCC 50853: S7UQT1 [Liu 2019]

References:
[Sayegh 2008] Sayegh, J.; Clarke, S.G. Hsl7 is a substrate-specific type II protein arginine methyltransferase in yeast (2008), Biochem. Biophys. Res. Commun., 372, 811-815.
[Wilczek 2011] Wilczek, C.; Chitta, R.; Woo, E.; Shabanowitz, J.; Chait, B.T.; Hunt, D.F.; Shechter, D. Protein arginine methyltransferase Prmt5-Mep50 methylates histones H2A and H4 and the histone chaperone nucleoplasmin in Xenopus laevis eggs (2011), J. Biol. Chem., 286, 42221-42231.
[Wang 2015] Wang, Y.; Li, Q.; Liu, C.; Han, F.; Chen, M.; Zhang, L.; Cui, X.; Qin, Y.; Bao, S.; Gao, F. Protein arginine methyltransferase 5 (Prmt5) is required for germ cell survival during mouse embryonic development (2015), Biol. Reprod., 92, 104.
[Hernando 2015] Hernando, C.E.; Sanchez, S.E.; Mancini, E.; Yanovsky, M.J. Genome wide comparative analysis of the effects of PRMT5 and PRMT4/CARM1 arginine methyltransferases on the Arabidopsis thaliana transcriptome (2015), BMC Genomics, 16, 192.
[Huang 2011] Huang, J.; Vogel, G.; Yu, Z.; Almazan, G.; Richard, S. Type II arginine methyltransferase PRMT5 regulates gene expression of inhibitors of differentiation/DNA binding Id2 and Id4 during glial cell differentiation (2011), J. Biol. Chem., 286, 44424-44432.
[Liu 2015] Liu, F.; Cheng, G.; Hamard, P.J.; Greenblatt, S.; Wang, L.; Man, N.; Perna, F.; Xu, H.; Tadi, M.; Luciani, L.; Nimer, S.D. Arginine methyltransferase PRMT5 is essential for sustaining normal adult hematopoiesis (2015), J. Clin. Invest., 125, 3532-3544.
[Zhang 2015a] Zhang, W.; Zhang, Y.; Zhao, X.; Hua, Y.; Wu, Z.; Yan, Y.; Li, Y. Prmt7 regulates epiboly by facilitating 2-OST and modulating actin cytoskeleton (2015), J. Mol. Cell Biol., 7, 489-491.
[Quan 2015] Quan, X.; Yue, W.; Luo, Y.; Cao, J.; Wang, H.; Wang, Y.; Lu, Z. The protein arginine methyltransferase PRMT5 regulates Abeta-induced toxicity in human cells and Caenorhabditis elegans models of Alzheimers disease (2015), J. Neurochem., 134, 969-977.
[Zhang 2015b] Zhang, T.; Guenther, S.; Looso, M.; Kuenne, C.; Krueger, M.; Kim, J.; Zhou, Y.; Braun, T. Prmt5 is a regulator of muscle stem cell expansion in adult mice (2015), Nat. Commun., 6, 7140.
[Ho 2013] Ho, M.C.; Wilczek, C.; Bonanno, J.B.; Xing, L.; Seznec, J.; Matsui, T.; Carter, L.G.; Onikubo, T.; Kumar, P.R.; Chan, M.K.; Brenowitz, M.; Cheng, R.H.; Reimer, U.; Almo, S.C.; Shechter, D. Structure of the arginine methyltransferase PRMT5-MEP50 reveals a mechanism for substrate specificity (2013), PLoS ONE, 8, e57008.
[Hong 2010] Hong, S.; Song, H.R.; Lutz, K.; Kerstetter, R.A.; Michael, T.P.; McClung, C.R. Type II protein arginine methyltransferase 5 (PRMT5) is required for circadian period determination in Arabidopsis thaliana (2010), Proc. Natl. Acad. Sci. USA, 107, 21211-21216.
[Likhite 2015] Likhite, N.; Jackson, C.A.; Liang, M.S.; Krzyzanowski, M.C.; Lei, P.; Wood, J.F.; Birkaya, B.; Michaels, K.L.; Andreadis, S.T.; Clark, S.D.; Yu, M.C.; Ferkey, D.M. The protein arginine methyltransferase PRMT5 promotes D2-like dopamine receptor signaling (2015), Sci. Signal., 8, ra115.
[Stouth 2018] Stouth, D.W.; Manta, A.; Ljubicic, V. Protein arginine methyltransferase expression, localization, and activity during disuse-induced skeletal muscle plasticity (2018), Am. J. Physiol. Cell Physiol., 314, C177-C190 .
[Hadjikyriacou 2017] Hadjikyriacou, A.; Clarke, S.G. Caenorhabditis elegans PRMT-7 and PRMT-9 are evolutionarily conserved protein arginine methyltransferases with distinct substrate specificities (2017), Biochemistry, 56, 2612-2626 .
[Fan 2016] Fan, Z.; Kong, X.; Xia, J.; Wu, X.; Li, H.; Xu, H.; Fang, M.; Xu, Y. The arginine methyltransferase PRMT5 regulates CIITA-dependent MHC II transcription (2016), Biochim. Biophys. Acta, 1859, 687-696 .
[Stopa 2015] Stopa, N.; Krebs, J.E.; Shechter, D. The PRMT5 arginine methyltransferase many roles in development, cancer and beyond (2015), Cell. Mol. Life Sci., 72, 2041-2059 .
[Zhu 2019] Zhu, J.; Zhang, D.; Liu, X.; Yu, G.; Cai, X.; Xu, C.; Rong, F.; Ouyang, G.; Wang, J.; Xiao, W. Zebrafish prmt5 arginine methyltransferase is essential for germ cell development (2019), Development, 146, dev179572 .
[Bowitch 2018] Bowitch, A.; Michaels, K.; Yu, M.; Ferkey, D. The protein arginine methyltransferase PRMT-5 regulates SER-2 tyramine receptor-mediated behaviors in Caenorhabditis elegans (2018), G3 (Bethesda), 8, 2389-2398 .
[Liu 2019] Liu, M.; Li, F.; Li, C.; Li, X.; Chen, L.; Wu, K.; Yang, P.; Lai, Z.; Liu, T.; Sullivan, W.J.; Cui, L.; Chen, X. Characterization of protein arginine methyltransferase of TgPRMT5 in Toxoplasma gondii (2019), Parasit. Vectors, 12, 221 .